One subsystem of Sco-GEM, a genome-scale metabolic model of Streptomyces coelicolor A3(2): 1 reaction and 1 gene.
The model file names no subsystems; reactions are grouped by the subsystem or pathway that their identifiers have in BiGG, VMH, KEGG or MetaCyc, so a group may be only a fragment of its pathway.

reaction | equation | compartment | EC | gene rule | PMID
D-galactarolactone cycloisomerase | D-galactaro-1,4-lactone -> 5-Dehydro-4-deoxy-D-glucarate + H+ | cytoplasm | 5.5.1.27 | SCO7570 | -

Subsystem: D-galacturonate degradation II